Protein Synthesis: Leucine
Source: PathBank, through Pathway Commons. Organism: Homo sapiens.
Genes (82): FAU, LARS1, RACK1, RPL10, RPL10A, RPL11, RPL12, RPL13, RPL13A, RPL14, RPL15, RPL17, RPL18, RPL18A, RPL19, RPL21, RPL22, RPL23, RPL23A, RPL24, RPL26, RPL27, RPL27A, RPL28, RPL29, RPL3, RPL30, RPL31, RPL32, RPL34, RPL35, RPL35A, RPL36, RPL36A, RPL37, RPL37A, RPL38, RPL39, RPL4, RPL41, RPL5, RPL6, RPL7, RPL7A, RPL8, RPL9, RPL9P7, RPL9P8, RPLP0, RPLP1, RPLP2, RPS10, RPS11, RPS12, RPS13, RPS14, RPS15, RPS15A, RPS16, RPS17, RPS18, RPS19, RPS2, RPS20, RPS21, RPS23, RPS24, RPS25, RPS26, RPS27, RPS28, RPS29, RPS3, RPS3A, RPS4X, RPS5, RPS6, RPS7, RPS8, RPS9, RPSA, UBA52
Small molecules (2): L-leucine; adenosine 5'-monophosphate
These relations were computed from reaction records, so a cited paper may support only one of the underlying steps.

Network:
L-leucine is consumed under control of LARS1.
L-leucine is used to produce adenosine 5'-monophosphate [PMID 911815, 1874447, 1998498, 2176490, 2785919, 3170595 and 23 more].
LARS1 controls production of adenosine 5'-monophosphate.
Found in complexes with one another: FAU, RACK1, RPL10, RPL10A, RPL11, RPL12, RPL13, RPL13A, RPL14, RPL15, RPL17, RPL18, RPL18A, RPL19, RPL21, RPL22, RPL23, RPL23A, RPL24, RPL26, RPL27, RPL27A, RPL28, RPL29, RPL3, RPL30, RPL31, RPL32, RPL34, RPL35, RPL35A, RPL36, RPL36A, RPL37, RPL37A, RPL38, RPL39, RPL4, RPL41, RPL5, RPL6, RPL7, RPL7A, RPL8, RPL9, RPLP0, RPLP1, RPLP2, RPS10, RPS11, RPS12, RPS13, RPS14, RPS15, RPS15A, RPS16, RPS17, RPS18, RPS19, RPS2, RPS20, RPS21, RPS23, RPS24, RPS25, RPS26, RPS27, RPS28, RPS29, RPS3, RPS3A, RPS4X, RPS5, RPS6, RPS7, RPS8, RPS9, RPSA, UBA52 [PMID 11960984, 12777385, 14681386, 14681455, 14743216, 15883184 and 7 more].
Found in complexes with one another: FAU, RACK1, RPL10, RPL10A, RPL11, RPL12, RPL13, RPL13A, RPL14, RPL15, RPL17, RPL18, RPL18A, RPL19, RPL21, RPL22, RPL23, RPL23A, RPL24, RPL26, RPL27, RPL27A, RPL28, RPL29, RPL3, RPL30, RPL31, RPL32, RPL34, RPL35, RPL35A, RPL36, RPL36A, RPL37, RPL37A, RPL38, RPL39, RPL4, RPL41, RPL5, RPL6, RPL7, RPL7A, RPL8, RPL9P7, RPLP0, RPLP1, RPLP2, RPS10, RPS11, RPS12, RPS13, RPS14, RPS15, RPS15A, RPS16, RPS17, RPS18, RPS19, RPS2, RPS20, RPS21, RPS23, RPS24, RPS25, RPS26, RPS27, RPS28, RPS29, RPS3, RPS3A, RPS4X, RPS5, RPS6, RPS7, RPS8, RPS9, RPSA, UBA52 [PMID 12777385, 14681386, 14681455, 25901680, 26684695, 30075139 and 2 more].
Found in complexes with one another: FAU, RACK1, RPL10, RPL10A, RPL11, RPL12, RPL13, RPL13A, RPL14, RPL15, RPL17, RPL18, RPL18A, RPL19, RPL21, RPL22, RPL23, RPL23A, RPL24, RPL26, RPL27, RPL27A, RPL28, RPL29, RPL3, RPL30, RPL31, RPL32, RPL34, RPL35, RPL35A, RPL36, RPL36A, RPL37, RPL37A, RPL38, RPL39, RPL4, RPL41, RPL5, RPL6, RPL7, RPL7A, RPL8, RPL9P8, RPLP0, RPLP1, RPLP2, RPS10, RPS11, RPS12, RPS13, RPS14, RPS15, RPS15A, RPS16, RPS17, RPS18, RPS19, RPS2, RPS20, RPS21, RPS23, RPS24, RPS25, RPS26, RPS27, RPS28, RPS29, RPS3, RPS3A, RPS4X, RPS5, RPS6, RPS7, RPS8, RPS9, RPSA, UBA52 [PMID 12777385, 14681386, 14681455, 25901680, 26684695, 30075139 and 2 more].